Organism: Homo sapiens

Ligands in cell-cell communication lists:
1. GPR15LG (Protein GPR15LG): listed by ConnectomeDB2025, OmniPath ligrecextra; PMID 25351403
2. C10orf99: listed by CellPhoneDB v5; ligand-receptor

Receptor: SUSD2
Protein name: Sushi domain-containing protein 2